nickel chloride
Danio rerio, Comparative Toxicogenomics Database, MeSH C022838

Nickel chloride results in increased expression of mRNA:
- abce1, abcf2a, abt1, acer1, acsl4b, actb1, adam8a, agr1, agr2, agt, ahsa1b, aifm4, alg2, ankrd22, anxa2a, b3gnt2l, calcoco1b, calr3b, capn9, caspb, cd9b, cebpb, ch25h, chchd4a, cisha, cldn7b, cldnb, cldnf, creld2, ctps1a, cyb5b, ddx18, degs2, dkc1, dnajb11, dnajb1b, dusp5, eef2a.1, egfra, egln3, egr2a, ehf, eif4e1c, elovl1a, epha2a, etf1b, ets2, evpla, exosc2, exosc9, fbl, fbxo32, fdps, g3bp1, gadd45aa, gadd45bb, gale, galnt6, galnt7, gcnt4a, gdpd3a, ggt1a, gjc4b, gmppab, gmppb, gna14, gnl2, gsto2, higd1a, hk2, hmgcs1, hmox1a, homeza, hsd17b12a, hsp70l, hsp90b1, hspa4a, hspa5, hspe1, il1b, irg1l, jdp2b, klhl38b, lonp1, manf, mat2aa, mcm3, mcm4, mcm5, mettl2a, mmp13a.1, mmp9, moxd1, mpv17l2, mrto4, ms4a17a.1, ms4a17a.4, ms4a17a.6, mt2, nat10, nfkbiaa, nhp2, nip7, nol6, nop2, nop58, npm1a, nppb, ntd5, pdcd11, pdia4, pdia6, pelo, pfkfb3, pgd, phgdh, phlda2, pir, pitpnaa, plk3, pmm2, polr2h, ppan, prdx1, ptgs2b, ptrh1, qtrt2, rbbp4, rcc1, rhcgl1, rrp9, rrs1, sars1, sdf2l1, sesn2, slc16a3b, slc16a9b, slc20a1a, slc33a1, slc35e1, smyd5, snu13b, socs3b, sowahcb, spag1a, srsf3a, ssb, steap4, tagln2, tars1 (PMID 24612858)
- tgm1, tomm40l, tram1, trim63a, tuba5, tubb2b, txna, txnl1, umps, utp15, wdr75, yars1, chlsn (PMID 24612858)

Nickel chloride results in decreased expression of mRNA:
- ahsga, aox6, arl4ab, bambib, bik, cbln13, cd81b, ces2a, ces3, col1a1a, col1a1b, col1a2, cyp4v2a, dao.3, diabloa, dio1, egfl6, elovl2, fads2, fetub, fhl5, fkbp5, foxq1a, gchfr, gys2, hal, hpda, hsd11b2, hsd3b7, icn2, ifi30a, khk, klf13, klf2a, mllt11, mybpha, myoz1a, nmnat1, nr0b1, nr4a1, nt5dc2, nt5e, osbpl3a, paplnb, pck1, pdgfrl, pdia2, pon2, pon3.1, ppp1r3b, prf1.6, pvalb5, pvalb8, serpinb1, serpinf1, shbg, slc13a2, slc15a2, slc25a38a, slc34a2a, sord, spam1, spon2b, sult1st4, tcea3, tgfbi, tnni1c, trim101, trim108, tuft1a, uox, ypel3 (PMID 24612858)

Nickel chloride results in decreased methylation of promoter:
- cyp19a1b (PMID 26712470)

Nickel chloride results in increased methylation of promoter:
- ddx4 (PMID 26712470)

Interactions in context:
- [nickel chloride results in increased abundance of Nickel] which results in decreased activity of CAT protein (PMID 31708531)
- [nickel chloride results in increased abundance of Nickel] which results in increased expression of MT2 mRNA (PMID 31708531)

Effects on cell and tissue processes:
- nickel chloride results in decreased hatching, in Embryo, Nonmammalian (PMID 26712470)
- [nickel chloride results in increased abundance of Nickel] which results in decreased lipid biosynthetic process, in Liver (PMID 31708531)
- [nickel chloride results in increased abundance of Nickel] which results in increased lipid catabolic process, in Intestines (PMID 31708531)
- [[nickel chloride results in increased abundance of Nickel] which results in increased lipid catabolic process] which results in increased abundance of Malondialdehyde, in Intestines (PMID 31708531)
- [nickel chloride results in increased abundance of Nickel] which results in increased positive regulation of cell volume, in Gills (PMID 31708531)
- [nickel chloride results in increased abundance of Nickel] which results in decreased superoxide dismutase activity, in Intestines (PMID 31708531)
- [nickel chloride results in increased abundance of Nickel] which results in decreased superoxide dismutase activity, in Liver (PMID 31708531)
- [nickel chloride results in increased abundance of Nickel] which results in increased superoxide dismutase activity, in Skin (PMID 31708531)
